Caption: The mevalonate pathway. By inhibiting 3-hydroxy-3-methylglutaryl coenzyme A (HMG-CoA) reductase, statins interfere with the synthesis not only of cholesterol but also of isoprenoid intermediates, such as geranylgeranyl pyrophosphate (PP), which contribute to oxidative stress and cellular proliferation and migration. Inhibition of these isoprenoid intermediates may contribute to the pleiotropic effects of statin therapy. Abbreviations: FFP, farnesyl pyrophosphate; GPP, geranylgeranyl pyrophosphate; IPP, isopentenyl pyrophosphate.
Paper: Ongoing Clinical Trials of the Pleiotropic Effects of Statins. Jean Davignon, et al. Vasc Health Risk Manag. 2005 Mar;1(1):29-40. PMC1993933, F1
Pathway figure: Mevalonate pathway
